EC 2.1.1.267, flavonoid 3',5'-methyltransferase (SABIO-RK enzyme)
Other names: S-adenosyl-L-methionine:flavonoid 3'-O-methyltransferase
Class: Transferases > Transferring one-carbon groups > Methyltransferases

Reactions measured:
- S-Adenosyl-L-methionine + Cyanidin 3-O-glucoside <-> S-Adenosyl-L-homocysteine + Peonidin 3-O-glucoside
- S-Adenosyl-L-methionine + Delphinidin 3-O-glucoside <-> S-Adenosyl-L-homocysteine + Petunidin 3-O-glucoside
- S-Adenosyl-L-methionine + Quercetin 3-O-glucoside <-> S-Adenosyl-L-homocysteine + Isorhamnetin 3-O-glucoside
- S-Adenosyl-L-methionine + Cyanidin <-> S-Adenosyl-L-homocysteine + Peonidin
- S-Adenosyl-L-methionine + Quercetin <-> S-Adenosyl-L-homocysteine + Isorhamnetin
- S-Adenosyl-L-methionine + Myricetin <-> S-Adenosyl-L-homocysteine + Laricitrin